beta-D-glucosyl-(1->4)-D-galactose:phosphate alpha-D-glucosyltransferase (configuration-inverting)
KEGG reaction R12979

Equation
beta-D-Glucosyl-(1->4)-D-galactose + Orthophosphate <=> D-Glucose 1-phosphate + D-Galactose

Compounds
  Orthophosphate (C00009, H3PO4)
  D-Glucose 1-phosphate (C00103, C6H13O9P)
  D-Galactose (C00124, C6H12O6)
  beta-D-Glucosyl-(1->4)-D-galactose (C22492, C12H22O11)

Enzymes
  glucosylgalactose phosphorylase (EC 2.4.1.388)

Cross-references
  RHEA: 70178
